Relations between molecules in a Homo sapiens pathway from NetPath.
Pathway Commons derived these pairs by rule from the database's reactions. Any PMIDs belong to those reactions, and may not test the pair.

AKT1 changes the state of FOXO1 [PMID 10102273, 10358075, 10358076, 11030146, 11237865, 11311120 and 96 more]; GSK3B [PMID 7980435, 8524413, 8985174, 9478990, 9582355, 9712142 and 361 more].
BTK changes the state of PLCG2 [PMID 1550550, 2011584, 11606584, 12181444, 12780340, 12952950 and 40 more].
Each of CASP7, CASP9 changes the state of LYN [PMID 12586738].
CBL changes the state of LYN [PMID 15304502].
CBLB changes the state of SYK [PMID 12771181].
CDK2 changes the state of RB1 [PMID 1756735, 1826560, 1828392, 1828393, 1828394, 8242749 and 227 more].
CDK4 changes the state of RB1 [PMID 1756735, 1826560, 1828392, 1828393, 1828394, 8246996 and 232 more].
CDK6 changes the state of RB1 [PMID 1756735, 1826560, 1828392, 1828393, 1828394, 8246996 and 221 more].
CDK7 changes the state of CDK2 [PMID 1396589, 7629134, 8443411, 9038181, 10085115, 10477583 and 59 more].
CHUK changes the state of NFKBIA [PMID 7479976, 7739562, 7796813, 7878466, 8550590, 8601309 and 145 more].
FYN changes the state of SYK [PMID 1374684, 1381348, 1874735, 2466336, 2833705, 7513017 and 140 more].
IKBKB changes the state of NFKBIA [PMID 7479976, 7739562, 7796813, 7878466, 8550590, 8601309 and 151 more].
LCK changes the state of CD79A, CD79B [PMID 1374684, 1381348, 2466336, 2833705, 7543144, 7624799 and 123 more]; SYK [PMID 1374684, 1381348, 2466336, 2833705, 7513017, 7517665 and 130 more].
LYN changes the state of BTK [PMID 1374684, 1381348, 2466336, 2833705, 7518558, 7543144 and 185 more]; CD79A [PMID 1374684, 1381348, 1702903, 2466336, 2833705, 7524079 and 137 more]; CD79B [PMID 1374684, 1381348, 1702903, 2466336, 2833705, 7524079 and 136 more]; GAB2 [PMID 1374684, 1381348, 2466336, 2833705, 7543144, 7624799 and 118 more]; ITPR1 [PMID 7612269, 8034732, 11048639, 11118617, 11395409, 11413485 and 2 more]; SYK [PMID 1374684, 1381348, 1874735, 2466336, 2833705, 7513017 and 211 more]; TEC [PMID 1374684, 1381348, 2466336, 2833705, 7518558, 7543144 and 124 more].
MAP3K7 changes the state of IKBKB [PMID 8638164, 9346484, 9430227, 9744859, 10022904, 10094049 and 86 more].
MAPK1 changes the state of BRAF [PMID 8621729, 11698404, 14654779, 15302935, 15664191, 16508002 and 24 more]; ELK1 [PMID 7588619, 7889942, 8007980, 8262053, 8386592, 8477450 and 45 more].
PDPK1 changes the state of AKT1 [PMID 7637810, 8524413, 8617294, 8978681, 9065430, 9094314 and 1405 more].
PRKCB changes the state of CHUK, IKBKB [PMID 8614802, 10433815, 11120819, 11175263, 11244088, 11487608 and 7 more].
PRKCQ changes the state of CARD11 [PMID 16356853, 16356855, 16356856, 17098202, 17468049, 19706536 and 4 more].
RPS6KA1 changes the state of CREB1 [PMID 1545823, 2052361, 2573431, 7551568, 7608156, 7798217 and 143 more].
SYK changes the state of BLNK [PMID 9341187, 9697839, 9705962, 11071869, 11449366, 11909947 and 9 more]; CBL [PMID 7537740, 8649859, 8995358, 9200440, 9525940, 9550384 and 38 more]; GAB2 [PMID 1374684, 1381348, 2466336, 2833705, 7543144, 7624799 and 118 more]; PLCG1 [PMID 1374684, 1381348, 1656221, 1708307, 2466336, 2833705 and 255 more]; PLCG2 [PMID 1374684, 1381348, 1550550, 1708307, 2011584, 2466336 and 171 more]; SHC1 [PMID 1374684, 1381348, 1708307, 2466336, 2833705, 7518558 and 161 more].
AKT1 controls phosphorylation of FOXO1 [PMID 10102273, 10358075, 10358076, 11030146, 11237865, 11311120 and 94 more]; GSK3A [PMID 8524413, 9478990, 10385529, 10716737, 11035810, 11085518 and 99 more]; GSK3B [PMID 7980435, 8524413, 8985174, 9478990, 9582355, 9712142 and 357 more].
BTK controls phosphorylation of GTF2I [PMID 9012831, 9837922, 11313464, 11373296, 11934902, 15664986 and 5 more]; PIK3AP1 [PMID 11163197]; PLCG1 [PMID 9550384, 15010370, 15184383]; PLCG2 [PMID 11606584, 12181444, 12780340, 12952950, 14656219, 15144186 and 37 more].
CDK2 controls phosphorylation of RB1 [PMID 1756735, 8242749, 8626527, 9003781, 9010227, 9139732 and 207 more].
CDK4 controls phosphorylation of RB1 [PMID 1756735, 8449399, 8626527, 8805225, 9003781, 9010227 and 221 more].
CDK6 controls phosphorylation of RB1 [PMID 1756735, 8449399, 8626527, 8805225, 9003781, 9139732 and 210 more].
CDK7 controls phosphorylation of CDK2 [PMID 1396589, 7629134, 8443411, 9038181, 10085115, 10477583 and 58 more].
CHUK controls phosphorylation of NFKBIA [PMID 7479976, 7739562, 7796813, 7878466, 8550590, 8601309 and 138 more].
FYN controls phosphorylation of SYK [PMID 7513017, 9042338, 9050880, 9857068, 12417718, 18818202].
IKBKB controls phosphorylation of NFKBIA [PMID 7479976, 7739562, 7796813, 7878466, 8550590, 8601309 and 144 more].
ITK controls phosphorylation of PLCG1 [PMID 8657103, 9233604, 9647226, 10586033, 11048639, 11752630 and 93 more]; PLCG2 [PMID 11752630, 15184383].
LCK controls phosphorylation of CD79A [PMID 8077654]; CD79B [PMID 8077654, 12461567]; SYK [PMID 7513017].
LYN controls phosphorylation of BANK1, ITPR1 [PMID 11782428]; BCAR1 [PMID 9020138, 10753828, 11369622, 12590707, 15728464]; BTK [PMID 7518558, 8629002, 8630736, 8947047, 9188445, 9326643 and 51 more]; CD19 [PMID 7687428, 10201980, 10933394, 16497976, 21394647, 21552520 and 1 more]; CD22 [PMID 1279802, 9480991, 9547345, 9586639, 9601638, 15364057]; CD72 [PMID 9590210]; CD79A [PMID 1702903, 7524079, 7592958, 7688784, 7927516, 8306975 and 3 more]; CD79B [PMID 1702903, 7524079, 7592958, 7688784, 7927516, 8306975 and 2 more]; GAB2 [PMID 17038539, 18950707, 19881549]; HCLS1 [PMID 7682714, 9104825, 9550384, 10066823, 15795233, 20562096 and 4 more]; LIME1 [PMID 16249387]; SYK [PMID 7513017, 8657103, 9042338, 9050880, 9535867, 9820500 and 72 more]; TEC [PMID 7518558, 8621063, 8629002, 8630736, 9446655, 12573241].
MAP3K7 controls phosphorylation of IKBKB [PMID 8638164, 9346484, 9744859, 10022904, 10094049, 10195894 and 74 more].
MAPK1 controls phosphorylation of BCL6 [PMID 9649500, 20363803, 21552520, 22424773, 22617229, 23186163 and 9 more]; BRAF [PMID 8621729, 14654779, 15302935, 15664191, 16508002, 16964243 and 22 more]; ELK1 [PMID 7588619, 7889942, 8007980, 8262053, 8386592, 8477450 and 42 more].
MAPKAPK2 controls phosphorylation of CREB1 [PMID 1545823, 2052361, 2573431, 7551568, 7608156, 7798217 and 138 more].
PDPK1 controls phosphorylation of AKT1 [PMID 7637810, 8524413, 8617294, 8978681, 9065430, 9094314 and 1399 more].
PRKCB controls phosphorylation of BTK [PMID 11598012]; CARD11 [PMID 16356855, 17098202]; CHUK, IKBKB [PMID 12070292]; RASGRP3 [PMID 12730099].
PRKCQ controls phosphorylation of CARD11 [PMID 16356853, 16356855, 16356856, 17098202, 17468049, 19706536 and 3 more]; RASGRP3 [PMID 12730099, 15657177].
PRKD1 controls phosphorylation of PLCG1, SYK [PMID 8885868].
PTK2B controls phosphorylation of STAP1 [PMID 10518561].
PTPN6 controls phosphorylation of LCP2 [PMID 15668918].
RPS6KA1 controls phosphorylation of CREB1 [PMID 1545823, 2052361, 2573431, 7551568, 7608156, 7798217 and 142 more].
SYK controls phosphorylation of BLNK [PMID 9697839, 12456653, 15219998, 21394647, 24667141, 36409827 and 2 more]; CBL [PMID 9525940, 9550384, 9890970, 9988765, 10551821, 10829062 and 31 more]; CD72 [PMID 9590210]; CD79A [PMID 12453414, 20940318]; CD79B [PMID 12453414]; GAB2 [PMID 17038539, 18950707, 19881549]; HCLS1 [PMID 9104825, 9550384, 15166239, 15795233, 16782030, 18587398 and 3 more]; MAPK3, RASA1, RPS6KA1 [PMID 9218456]; PIK3AP1 [PMID 11163197]; PLCG1 [PMID 1708307, 8657103, 9697839, 11507089, 11839772, 12029091 and 99 more]; PLCG2 [PMID 1708307, 8657103, 11507089, 11606584, 12181444, 12461567 and 28 more]; SH3BP2 [PMID 18336269]; SHC1 [PMID 7896829, 8663278, 9121430, 9199344, 9566877, 9710204 and 13 more].
TEC controls phosphorylation of DOK1 [PMID 10823839, 11071635, 11825908]; PLCG1 [PMID 10823839]; PLCG2 [PMID 15184383]; PTPN18 [PMID 14679216, 15951569, 16946300, 17016520, 17389395, 18083107 and 18 more]; STAP1 [PMID 10518561].
Found in complexes with one another: BTLA, CD19, CD79A, CD79B [PMID 12461567].
Found in complexes with one another: CD19, CR2, IFITM1 [PMID 1702139].
Found in complexes with one another: GRB2, INPP5D, SHC1 [PMID 7556090, 8112292, 9716598, 11377828, 16621671].
Found in complexes with one another: GRB2, SOS1 [PMID 8112292, 9489702, 9716598, 11071869, 11377828, 11777939 and 6 more].
Found in complexes with one another: PIK3R1, PIK3R2, PTPN11 [PMID 8943348].
Found in complexes with one another: AKT1, ZAP70.
Found in complexes with one another: BCL10, MAP3K7.
Found in complexes with one another: CARD11, MALT1 [PMID 17098202, 17478723].
Found in complexes with one another: CRK, RAPGEF1 [PMID 9546424, 9564038, 11114738].
Found in complexes with one another: VAV1, VAV2.
AKT1 interacts with TCL1A [PMID 10983986, 11707444, 12009899, 19770358, 25416956, 25910212 and 4 more].
ATP2B4 interacts with CD22 [PMID 15133509].
BANK1 interacts with ITPR2 [PMID 11782428].
BCAR1 interacts with CRKL [PMID 8810278, 8943292, 9020138, 9498705, 10753828, 18835194 and 2 more]; CRK [PMID 8631823, 8943292, 9581808, 9920935, 10085298, 10208419 and 24 more]; FYN [PMID 9020138, 9188452, 9360983, 10739664, 17474147, 31413325 and 2 more]; HCK [PMID 9020138]; LYN [PMID 9020138, 9581808]; PTK2B [PMID 8995252, 9020138, 11036077, 12893833].
BCL10 interacts with CARD11 [PMID 11278692, 12154360, 15122200, 15541657, 16186825, 16356855 and 16 more]; MALT1 [PMID 11090634, 11262391, 14695475, 15122200, 15541657, 17189706 and 27 more].
BCL2 interacts with BCL2L11 [PMID 9430630, 9731710, 14517273, 15694340, 15899854, 16301744 and 14 more].
BLK interacts with CBL [PMID 8083187, 8621719]; CD79A, CD79B [PMID 1506682, 7592958].
BLNK interacts with BTK [PMID 10498607, 10556826, 12093870, 15087455, 16969585, 21482705 and 1 more]; CD79A [PMID 11449366, 11909947, 21822214]; CMTM3 [PMID 15087455]; GRB2 [PMID 9697839, 9705962, 10556826, 10820378, 11071869, 11449366 and 3 more]; MAP4K1 [PMID 11487585, 11514608]; NCK1 [PMID 9697839, 11487585, 25241761]; PLCG1 [PMID 9697839, 10684856, 12093870, 12514734]; PLCG2 [PMID 10438904, 10684856, 11274146, 12093870, 12514734, 14558886 and 1 more]; PTPN6 [PMID 10903736, 11356834]; SOS1 [PMID 9697839, 11071869]; VAV1 [PMID 9697839].
BTK interacts with CBL [PMID 7629518, 9408950, 10427990, 10826882]; CD19 [PMID 10201980, 12023340, 19214191]; CMTM3 [PMID 15087455]; GTF2I [PMID 9012831, 10373551, 11373296, 14623887, 15096481, 19214191]; PIP4K2A, PIP5K1A, PIP5K1B, PIP5K1C [PMID 14614854, 15046600]; PIP4K2B, PIP4K2C [PMID 15046600].
BTLA interacts with IGHM [PMID 19155498].
CARD11 interacts with IKBKG [PMID 15184390, 16301747, 17363905, 18625728]; MAP3K7 [PMID 16186825, 16301747, 18625728, 20164171, 27497262]; PRKCB [PMID 16356855].
CBL interacts with CRKL [PMID 7545163, 8524328, 8621483, 8626543, 8662998, 8943292 and 34 more]; CRK [PMID 8524328, 8621483, 8626404, 8626543, 8662998, 8683103 and 19 more]; FYN [PMID 7642581, 7782294, 8621719, 8626543, 8662998, 8900205 and 15 more]; GRB2 [PMID 7537740, 7544353, 7592693, 7642581, 7791764, 8083187 and 68 more]; LAT2 [PMID 12486104]; LCK [PMID 7721825, 8621719, 8626543, 8900205, 9178909, 11904433 and 2 more]; LYN [PMID 7721825, 7782294, 8621719, 8627181, 9160881, 12149655 and 5 more]; PIK3R1 [PMID 7499208, 7544353, 7642581, 7791764, 8612729, 8621719 and 52 more]; PIK3R2 [PMID 7499208, 7629144, 8621719, 8662998, 8995358, 9092574 and 11 more]; SH2B2 [PMID 9233773, 9989826, 10374881, 11997497, 15737992, 17620296 and 1 more]; SHC1 [PMID 8621719, 8662998, 8950973, 9434624, 9461587, 9541596 and 6 more]; SLA2 [PMID 11696592, 11891219, 12024036, 12527895, 16623714, 17353186 and 2 more]; SYK [PMID 7721825, 8621719, 9535867, 9857068, 10551821, 10570266 and 12 more]; VAV2 [PMID 11262396, 11313921, 15345594, 20940296].
CCNA2 interacts with CDK2 [PMID 7553852, 7630397, 7969176, 8397207, 8463339, 8475101 and 63 more].
CCND2 interacts with CDK4 [PMID 7739547, 9178893, 9325318, 10022865, 10477583, 11291051 and 15 more]; CDK6 [PMID 9178893, 10022865, 10477583, 11360184, 23602568, 28205554 and 2 more].
CCND3 interacts with CDK4 [PMID 9106657, 9508775, 9716181, 10342870, 10477583, 11360184 and 26 more]; CDK6 [PMID 8114739, 9716181, 10477583, 11360184, 15232106, 16096642 and 20 more].
CCNE1 interacts with CDK2 [PMID 1388288, 7799941, 8560263, 8647086, 8662825, 8756624 and 71 more].
CD19 interacts with CD81 [PMID 1383329, 7636191, 7690834, 9597125, 9804823, 14688345]; CR2 [PMID 1383329, 1702139, 7690834, 9804823, 14688345]; GRB2, PLCG2 [PMID 10706702, 15187135]; IGHM [PMID 19155498, 19214191, 24963139]; LYN [PMID 7589101, 11809733, 15148289, 15187135]; PIK3R1 [PMID 7528218, 7684160, 7690834, 15187135]; PIK3R2 [PMID 7684160, 7690834, 15187135]; SOS1 [PMID 10706702]; VAV1 [PMID 7528218, 10358152, 10706702, 15187135, 16289966].
CD22 interacts with GRB2 [PMID 10748054, 11551923]; IGHM [PMID 8475064]; INPP5D [PMID 10373493, 10748054]; LCP2 [PMID 15668918]; PLCG1 [PMID 8627166]; PTPN6 [PMID 7618087, 8627166, 9480991, 9890995, 10228003, 11356834 and 1 more]; SHC1 [PMID 10748054, 18024433]; SYK [PMID 8627166, 8647200].
CD5 interacts with CD79A, CD79B [PMID 7512031]; PTPN6 [PMID 10082557, 10540344].
CD72 interacts with GRB2 [PMID 9740800, 10820378]; PTPN6 [PMID 9590210, 11114375, 11356834, 12882840].
CD79A interacts with CD79B [PMID 1591006, 7516335, 7688784, 9531288, 10933390, 12886015]; FYN, LYN [PMID 1506682, 8183901, 9531288]; IGHM [PMID 9561918, 19155498]; LCK [PMID 10748115]; PTPN6 [PMID 7539038]; SHC1 [PMID 8765045, 19668218]; SYK [PMID 1569106, 7500027, 7538118].
CD79B interacts with IGHM [PMID 19155498]; PTK2 [PMID 11389892]; PTPN6 [PMID 7539038]; SYK [PMID 7500027, 7538118, 12453414]; ZAP70 [PMID 12393534].
CD81 interacts with CR2 [PMID 1383329, 7690834, 9597125]; IFITM1 [PMID 1383329, 2398277, 9597125].
CHST15 interacts with HCK [PMID 10749872].
CMTM3 interacts with MAPK1 [PMID 15087455].
CRK interacts with RAPGEF1 [PMID 7512734, 7531694, 8621483, 8943292, 9546424, 9564038 and 11 more]; VAV1 [PMID 8621483, 8943292].
CRKL interacts with NEDD9 [PMID 9020138, 9162067, 9498705, 9820532]; RAPGEF1 [PMID 8621483, 8943292, 9067577, 9129019, 9178909, 9311917 and 15 more]; SOS1 [PMID 8943292, 9162067, 23397142, 26496610, 32203420, 33961781]; SOS2 [PMID 8943292, 9067577, 33961781].
CSK interacts with DOK1 [PMID 9221755].
DAPP1 interacts with MAP4K1 [PMID 14563325]; PLCG1, PLCG2 [PMID 10770799].
DBNL interacts with DNM2 [PMID 18453588].
DOK1 interacts with RASA1 [PMID 9008161, 9478921, 9822717, 10640270, 10688886, 10799545 and 5 more]; TEC [PMID 10823839, 11071635, 11825908].
DOK3 interacts with INPP5D [PMID 10733577, 14993273, 17290227].
FCGR2B interacts with MAPK1 [PMID 9232445, 15081531]; MAPK3 [PMID 15081531].
FOS interacts with JUNB [PMID 1406655, 12805554, 16511568, 18048365, 20102225, 20195357 and 11 more].
FOSB interacts with JUNB [PMID 12371906, 12805554, 18048365, 22308434, 28514442, 32296183 and 2 more].
GAB1 interacts with LAT2 [PMID 12486104]; MAPK1, MAPK3 [PMID 12008033, 15379552]; MAPK4 [PMID 12008033]; PIK3R1 [PMID 8596638, 9632795, 9658397, 9804835, 9891995, 10978177 and 7 more]; PIK3R2 [PMID 8596638, 9632795, 9804835, 11278704, 24728074]; PTPN11 [PMID 8596638, 9632795, 9658397, 9804835, 10788507, 11278704 and 17 more]; SHC1 [PMID 9804835, 11278704, 11707404, 12808090, 14982882, 24728074].
GAB2 interacts with MAPK1, MAPK3 [PMID 12008033, 14530346, 15356145]; MAPK4 [PMID 12008033]; PIK3R1 [PMID 9660791, 9885561, 9973481, 10068651, 10849428, 10871282 and 13 more]; PIK3R2 [PMID 9660791, 9973481, 10068651, 10849428, 10982827, 11334882 and 3 more]; PTPN11 [PMID 8596638, 9660791, 9885561, 10068651, 10391903, 10788507 and 24 more].
GRB2 interacts with INPP5D [PMID 8723348, 9108392, 10748054, 10891441, 11453982, 12149229 and 2 more]; LAT2 [PMID 12486104, 12514734, 19879355]; LIME1 [PMID 16249387, 19879355]; PTPN11 [PMID 7522233, 7523381, 7534299, 8041791, 8647120, 8702859 and 32 more]; RAPGEF1 [PMID 7512734, 8621483, 8943292, 20936779]; SH2B2 [PMID 9233773, 9856458]; SHC1 [PMID 7505797, 7514169, 7515480, 7516467, 7524086, 7529871 and 115 more]; SOS1 [PMID 7510700, 7514169, 7516467, 7527391, 7559490, 7628388 and 64 more]; SOS2 [PMID 7629138, 9199344, 10940929, 14679214, 14764585, 17474147 and 9 more]; VAV1 [PMID 7525306, 7651724, 7809090, 8621483, 8647120, 8900182 and 7 more].
HNRNPK interacts with VAV1 [PMID 8051112, 15860232].
IGHM interacts with PTK2 [PMID 11389892].
INPP5D interacts with PIK3R1 [PMID 9918857, 10066815, 12506011]; PIK3R2 [PMID 10066815]; SHC1 [PMID 8643691, 10194451, 10358772, 10570274, 10704825, 10748054 and 8 more].
LAT2 interacts with SOS1 [PMID 12486104]; VAV1, VAV2 [PMID 19586920, 19858206].
LCP2 interacts with NCK1 [PMID 9846482, 10229072, 10747096, 15388330, 15558067, 15668918 and 5 more]; PLCG1 [PMID 7706237, 9341187, 9846482, 11390650, 15929943, 16467851 and 1 more]; VAV1 [PMID 8673706, 8703037, 9047237, 9341187, 9846482, 10347175 and 2 more].
LIME1 interacts with PIK3R1, PIK3R2, PLCG2 [PMID 16249387].
LYN interacts with NEDD9 [PMID 9020138]; PLCG2 [PMID 8395016, 10469124, 10981967, 12181444, 35831314]; PTK2 [PMID 9169439, 11389892, 25814554]; PTPRC [PMID 7516335, 7525568, 10415030]; RASA1 [PMID 1544885, 8395016].
NEDD9 interacts with PTK2B [PMID 9020138].
PIK3AP1 interacts with PIK3R1, PIK3R2 [PMID 11163197].
PIK3CD interacts with RRAS2 [PMID 19561613].
PIK3R1 interacts with RAP2A [PMID 12904304].
PLCG1 interacts with PRKD1 [PMID 8885868]; SH3BP2 [PMID 9846481, 11390470, 15345594].
PLCG2 interacts with PRKD1 [PMID 8885868].
PRKD1 interacts with SYK [PMID 8885868].
PTPN18 interacts with TEC [PMID 14679216].
SH2B2 interacts with SHC1 [PMID 9233773].
SH3BP2 interacts with SYK [PMID 9846481, 15345594, 19833725, 20439986]; VAV1 [PMID 11390470, 15345594, 15751964, 17306257, 19833725, 20439986]; VAV2 [PMID 11390470, 15345594, 19833725].
SHC1 interacts with SOS1 [PMID 7520523, 7559490, 7760801, 8021500, 8235613, 8490966 and 16 more]; SOS2 [PMID 9199344, 10675333, 19380743].
STAP1 interacts with TEC [PMID 10518561].
SYK interacts with VAV1 [PMID 8900182, 8986718, 10092764, 11262396, 11331248, 12771181]; VAV2 [PMID 11262396, 15345594].
TCL1A interacts with ZAP70 [PMID 19770358].

Genes (127): AKT1, ATP2B4, BANK1, BCAR1, BCL10, BCL2, BCL2L11, BCL6, BLK, BLNK, BRAF, BTK, BTLA, CARD11, CASP7, CASP9, CBL, CBLB, CCNA2, CCND2, CCND3, CCNE1, CD19, CD22, CD5, CD72, CD79A, CD79B, CD81, CDK2, CDK4, CDK6, CDK7, CHST15, CHUK, CMTM3, CR2, CREB1, CRK, CRKL, CSK, DAPP1, DBNL, DNM2, DOK1, DOK3, ELK1, FCGR2B, FOS, FOSB, FOXO1, FYN, GAB1, GAB2, GRB2, GSK3A, GSK3B, GTF2I, HCK, HCLS1, HNRNPK, IFITM1, IGHM, IKBKB, IKBKG, INPP5D, ITK, ITPR1, ITPR2, JUNB, LAT2, LCK, LCP2, LIME1, LYN, MALT1, MAP3K7, MAP4K1, MAPK1, MAPK3, MAPK4, MAPKAPK2, NCK1, NEDD9, NFKBIA, PDPK1, PIK3AP1, PIK3CD, PIK3R1, PIK3R2, PIP4K2A, PIP4K2B, PIP4K2C, PIP5K1A, PIP5K1B, PIP5K1C, PLCG1, PLCG2, PRKCB, PRKCQ, PRKD1, PTK2, PTK2B, PTPN11, PTPN18, PTPN6, PTPRC, RAP2A, RAPGEF1, RASA1, RASGRP3, RB1, RPS6KA1, RRAS2, SH2B2, SH3BP2, SHC1, SLA2, SOS1, SOS2, STAP1, SYK, TCL1A, TEC, VAV1, VAV2, ZAP70

Pathway: BCR